Progressive IgA Nephropathy Is Associated With Low Circulating Mannan-Binding Lectin–Associated Serine Protease-3 (MASP-3) and Increased Glomerular Factor H–Related Protein-5 (FHR5) Deposition
Progressive IgA Nephropathy Is Associated With Low Circulating Mannan-Binding Lectin–Associated Serine Protease-3 (MASP-3) and Increased Glomerular Factor H–Related Protein-5 (FHR5) Deposition. Nicholas R. Medjeral-Thomas, et al. Kidney Int Rep. 2018 Mar;3(2):426-438. PMC5932138, F6a

Complement and IgA nephropathy. (a) Schematic diagram depicting lectin and alternative pathway complement activation. Lectin pathway activation is triggered by the binding of pattern-recognition molecules (PRMs) to carbohydrate or acetyl molecular patterns. Alternative pathway activation happens through the spontaneous, constant generation of reactive forms of C3. Both pathways result in the generation of C3b. C3b can be proteolytically cleaved to iC3b and C3d by complement factor I in the presence of cofactors, such as complement factor H. Similarly, C4b produced during lectin pathway activation can be cleaved to C4d. C3b generation can be rapidly amplified through an amplification loop. This results in the generation of large amounts of the opsonin C3b and can trigger complement C5 activation. This leads to the generation of the anaphylatoxin C5a, and the membrane attack complex (C5b-9) through the terminal pathway. fH, factor H; fI, factor I; MAp, MBL-associated protein; MASP, MBL-associated serine protease; MBL, mannose-binding lectin. (b) Complement proteins and severity of IgA nephropathy. Within plasma, increased levels of FHR1,, FHR5, and the FHR1:fH ratio, associate with progressive IgAN. Conversely, we found that reduced levels of MASP-3 associated with progressive disease. Within glomeruli, we replicated the association between increased C4d, , and C3b/iC3b/C3c with IgAN severity, and we showed that increased glomerular C3d, C5b-9, and FHR5 associated with progressive disease. The presence of FHR1 in the absence of fH was also more frequently seen in patients with progressive disease. FHR1, factor H–related protein 1; FHR5, factor H–related protein 5. (c) Hypothetical depiction of glomerular complement activation in IgA nephropathy. Galactose-deficient IgA1 (gd-IgA1) activates the lectin and alternative complement pathways in IgAN. Glomerular complement deposition is enhanced in progressive disease. Glomerular complement activation is influenced by FHR5 and the FHR1-fH ratio and associated with changes in circulating MASP-3 levels. Changes in FHR1, FHR5, and fH influence complement activation through the alternative pathway. fH negatively regulates activation, whereas FHR1 and FHR5 promote activation through antagonizing fH (“fH de-regulation”). The mechanism through which circulating MASP-3 levels fall in progressive disease are not understood but are presumed to be linked to lectin pathway activation. Red text highlights proteins demonstrated to associate with progressive IgAN and larger boxes indicate more deposition.

Text mining of the figure suggests these Homo sapiens genes: FH, COLEC10, MASP1, C5, CFHR5, C3, C4B, MASP2, COLEC11, MBL2, TBL1XR1, CFHR1
